Nicotine activity on dopaminergic neurons
Organism: Bos taurus. WikiPathways WP3179.
This pathway was inferred from Homo sapiens pathway WP1602 with a 91.0% conversion rate.
Classified as: dopaminergic neuron; nicotine drug pathway

Nicotine is an alkaloid found in tobacco plants. It is a substance that acts as a stimulant in humans and is one of the main factors responsible for tobacco dependence. When nicotine enters the body, it is distributed quickly through the bloodstream, and it can cross the blood-brain barrier to enter the central nervous system (CNS). It binds to two main types of nicotinic acetylcholine receptors: the ganglion type and the CNS type. In dopaminergic neurons in the CNS, nicotine binds to the CNS-type nicotinic acetylcholine receptors.

Steps of the pathway (the order is not curated; it follows the arrows of the diagram):
1. Nicotine binds (CHRNA6, CHRNA3, CHRNB2, CHRNA4)
2. Nicotine binds (CHRNB2, CHRNA5, CHRNA4)
3. Nicotine binds (CHRNA4, CHRNB2)
4. Na⁺ leads to Na⁺ (catalysed by (CHRNA4, CHRNB2))
5. Ca²⁺ leads to Ca²⁺ (catalysed by (CHRNB2, CHRNA5, CHRNA4), (CHRNA6, CHRNA3, CHRNB2, CHRNA4))
6. Ca²⁺ leads to Depolarization (dashed line)
7. Depolarization leads to SNARE Complex
8. (K⁺, Na⁺) leads to Depolarization (dashed line)
9. K⁺ leads to K⁺ (catalysed by (CHRNA4, CHRNB2))
10. K⁺ leads to Depolarization (dashed line)
11. K⁺ leads to K⁺ (catalysed by (KCNK9, KCNK3))
12. Thr34; P (PPP1R1B) inhibits PPP1CA
13. PPP1CA inhibits SNARE Complex
14. PPP1R1B leads to PPP1R1B (catalysed by PRKACA)
15. PPP1R1B leads to PPP1R1B (catalysed by CDK5)
16. PPP1R1B inhibits PRKACA
17. PRKACA leads to (KCNK9, KCNK3)
18. ATP leads to cAMP (catalysed by ADCY2)
19. cAMP leads to PRKACA
20. Tyrosine leads to DOPA (catalysed by TH)
21. DOPA leads to Dopamine (catalysed by DDC)
22. Dopamine leads to Dopamine (catalysed by SLC18A2; PMID 12827358)
23. Dopamine leads to Dopamine (catalysed by SNARE Complex)
24. Dopamine binds (GNB1, GNG2, DRD2, DRD3, DRD4, GNAI1)
25. (GNB1, GNG2, DRD2, DRD3, DRD4, GNAI1) leads to (GNB1, GNG2)
26. (GNB1, GNG2, DRD2, DRD3, DRD4, GNAI1) leads to GNAI1
27. (GNB1, GNG2, DRD2, DRD3, DRD4, GNAI1) leads to (DRD3, DRD4, Dopamine, DRD2)
28. (GNB1, GNG2) leads to (GNB1, GNG2, DRD2, DRD3, DRD4, GNAI1)
29. GNAI1 inhibits ADCY2
30. GNAI1 leads to (GNB1, GNG2, DRD2, DRD3, DRD4, GNAI1)

Gene products (21): CDK5, TH, DRD3, GNB1, GNAI1, DRD4, PPP1R1B, CHRNA6, CHRNB2, SLC18A2, GNG2, DRD2, CHRNA4, DDC, CHRNA3, PPP1CA, CHRNA5, ADCY2, PRKACA, KCNK9, KCNK3

Small molecules: Ca²⁺ (HMDB0000464), Tyrosine (HMDB0000158), K⁺ (HMDB0000586), Dopamine (HMDB0000073), Na⁺ (HMDB0000588), cAMP (HMDB0000058), DOPA (HMDB0000181), Nicotine (HMDB0001934), ATP (HMDB0000538)

Diagram labels: Synaptic Vesicle; Dopaminergic neuron
Literature for components:
- Na⁺: PMID 7888
References:
- martin et al. (1999) mine wikipathways.org. PMID 700
- Kaltenbach M (1975) [Conservative therapy of coronary heart disease]. Verh Dtsch Ges Kreislaufforsch. PMID 7888
- Klein TE et al. (2001) Integrating genotype and phenotype information: an overview of the PharmGKB project. Pharmacogenetics Research Network and Knowledge Base. Pharmacogenomics J. PMID 11908751
- Cartier EA et al. (2010) A biochemical and functional protein complex involving dopamine synthesis and transport into synaptic vesicles. J Biol Chem. PMID 19903816
- Eiden LE et al. (2004) The vesicular amine transporter family (SLC18): amine/proton antiporters required for vesicular accumulation and regulated exocytotic secretion of monoamines and acetylcholine. Pflugers Arch. PMID 12827358